A human disease entry

## Pathogens
Giardia lamblia

## Drugs
Tinidazole
Nitazoxanide

This disease is Giardiasis.
KEGG disease H00362
Also called: Lambliasis
Category: Parasitic infectious disease

Giardiasis is one of the most common parasite-induced diarrhea caused by the protozoan parasite Giardia lamblia. Infection is transmitted by ingestion of contaminated water or food, or by person-to-person contact, affecting children, pregnant women, the immunocompromised individuals, and people living with poor sanitation facilities.

## Classification
Human diseases in ICD-11 classification > 01 Certain infectious or parasitic diseases > Gastroenteritis or colitis of infectious origin > Protozoal intestinal infections > 1A31  Giardiasis
Genome-based classification of infectious diseases > Parasitic infections (protists) > Infections caused by Metamonada

## Cross-references
ICD-11: 1A31
ICD-10: A07.1
MeSH: D005873
MedlinePlus: 000288

## References
Escobedo AA et al. Giardiasis: the ever-present threat of a neglected disease. Infect Disord Drug Targets 10:329-48 (2010) doi:10.2174/187152610793180821
Tejman-Yarden N and Eckmann L. New approaches to the treatment of giardiasis. Curr Opin Infect Dis 24:451-6 (2011) doi:10.1097/QCO.0b013e32834ad401
Geurden T et al. Is Giardia a significant pathogen in production animals? Exp Parasitol 124:98-106 (2010) doi:10.1016/j.exppara.2009.03.001
